D-sedoheptulose-7-phosphate:thiamin diphosphate glycolaldehydetransferase
KEGG reaction R06863

[Equation]
Sedoheptulose 7-phosphate + Thiamin diphosphate <=> alpha,beta-Dihydroxyethyl-TPP + D-Ribose 5-phosphate

[Compounds]
  Thiamin diphosphate (C00068, C12H19N4O7P2S)
  D-Ribose 5-phosphate (C00117, C5H11O8P)
  Sedoheptulose 7-phosphate (C05382, C7H15O10P)
  alpha,beta-Dihydroxyethyl-TPP (C13378, C14H23N4O9P2S)

[Substrate-product pairs]
  Thiamin diphosphate / alpha,beta-Dihydroxyethyl-TPP (RC00027)
  D-Ribose 5-phosphate / Sedoheptulose 7-phosphate (RC00571)

[Enzymes]
  transketolase (EC 2.2.1.1)

[Comment]
  TPP-dependent enzyme (see R01641), subsequently R06861
